Exercise training maintains cardiovascular health: signaling pathways involved and potential therapeutics
Exercise training maintains cardiovascular health: signaling pathways involved and potential therapeutics. Huihua Chen, et al. Signal Transduct Target Ther. 2022;7:306. PMC9437103, F2

The IGF1/PI3K/AKT pathway in exercise-induced physiological cardiac hypertrophy and exercise-induced cardioprotection. Exercise induces IGF1 secretion, which activates IGF1R tyrosine kinase followed by recruitment of PI3K. The PI3K through converting PIP2 to PIP3 in the plasma membrane, further leads to recruitment of PDK1 and AKT to the plasma membrane and subsequent phosphorylation and activation of PDK1 and AKT. The activation of IGF1/PI3K/AKT is essential to mediate exercise-induced physiological cardiac hypertrophy through promoting cardiomyocyte growth in size. The IGF1/PI3K/AKT pathway also exerts cardioprotective effects through promoting cardiomyocyte contractility, enhancing survival while reducing apoptosis of cardiomyocytes, inhibiting pathological hypertrophy, and promoting angiogenesis. IGF1 insulin growth factor 1, IGFR1 insulin growth factor 1 receptor, PI3K phosphoinositide-3 kinase, PIP2 phosphatidylinositol 4,5-bisphosphate, PIP3 phosphatidylinositol 3,4,5-trisphosphate, PDK1 phosphoinositide dependent kinase 1, AKT protein kinase B, PTEN phosphatase and tensin homolog, mTORC2 mammalian target of rapamycin complex 2, SERCA2a sarco/endoplasmic reticulum Ca2+-ATPase 2a

Candidate Homo sapiens genes, from OCR of the figure and alias matching: IGF1, IGF1R, PTEN, PDK1
Candidate Mus musculus genes, from OCR of the figure and alias matching: Igf1, Igf1r, Pten, Pdk1
